Reaction: 3'-Phosphoadenylyl sulfate + Phenolic steroid <-> Adenosine 3',5'-bisphosphate + Steroid O-sulfate (SABIO-RK)
KEGG Reaction: R03946